Interaction of mTOR and Nrf2 in Neurogenesis and Its Implication in Neurodegenerative Diseases
The Interaction of mTOR and Nrf2 in Neurogenesis and Its Implication in Neurodegenerative Diseases. Linda Ines Zoungrana, et al. Cells. 2022 Jul;11(13):2048. PMC9265429, F3

Nrf2 and mTOR mechanism pathway. AKT is one of the procedures of mTOR activity, which plays an important role in cellular mechanisms such as cell proliferation, cell cycle, and activated p21, which then inhibits Keap1, which alternates the Nrf2 mechanism. The figure was prepared by software provided by Biorender.com (accessed 3 March 2022).

Possible Homo sapiens genes, matched automatically to the figure's text: MLST8, DEPTOR, RHEB, TSC2, TSC1, KEAP1
